MNXR124527: pyruvate carboxylase

Reaction: CO2 + pyruvate + ATP + H2O = 2 H(+) + ADP + oxaloacetate + phosphate
Mass and charge balanced.
Compounds:
- CO2 (MNXM13; chebi:16526), CO2, charge 0, SMILES O=C=O
- pyruvate (MNXM23; chebi:15361), C3H3O3, charge -1, SMILES CC(=O)C(=O)[O-]
- ATP (MNXM3; chebi:30616), C10H12N5O13P3, charge -4, SMILES NC1=NC=NC2=C1N=CN2[C@@H]1O[C@H](COP(=O)([O-])OP(=O)([O-])OP(=O)([O-])[O-])[C@@H](O)[C@H]1O
- H2O (WATER; mnx:WATER), H2O, charge 0, SMILES [H]O[H]
- H(+) (MNXM1; mnx:PROTON), H, charge 1, SMILES [H+]
- ADP (MNXM40333; chebi:456216), C10H12N5O10P2, charge -3, SMILES NC1=NC=NC2=C1N=CN2[C@@H]1O[C@H](COP(=O)([O-])OP(=O)([O-])[O-])[C@@H](O)[C@H]1O
- oxaloacetate (MNXM46; chebi:16452), C4H2O5, charge -2, SMILES O=C([O-])CC(=O)C(=O)[O-]
- phosphate (MNXM9; chebi:43474), HO4P, charge -2, SMILES [H]OP(=O)([O-])[O-]

The same reaction in each source database:
- ModelSEED rxn11274 (pyruvate carboxylase; rll_377): H2O + ATP + CO2 + Pyruvate = ADP + Phosphate + Oxaloacetate + 2 H+
